MNXR165578: reaction in the MetaNetX namespace

Reaction: reduced [NADPH--hemoprotein reductase] + ent-kaur-16-ene + O2 = oxidized [NADPH--hemoprotein reductase] + ent-kaur-16-en-19-ol + H2O
Not balanced or not checked.
Compounds:
- reduced [NADPH--hemoprotein reductase] (MNXM1090405; rheaG:11964)
- ent-kaur-16-ene (MNXM1188; chebi:15415), C20H32, charge 0, SMILES C=C1C[C@@]23CC[C@@H]4C(C)(C)CCC[C@@]4(C)[C@@H]2CC[C@@H]1C3
- O2 (MNXM735438; chebi:15379), O2, charge 0, SMILES O=O
- oxidized [NADPH--hemoprotein reductase] (MNXM1090406; rheaG:11965)
- ent-kaur-16-en-19-ol (MNXM1364078; chebi:15416), C20H32O, charge 0, SMILES C=C1C[C@@]23CC[C@@H]4[C@](C)(CO)CCC[C@@]4(C)[C@@H]2CC[C@@H]1C3
- H2O (WATER; mnx:WATER), H2O, charge 0, SMILES [H]O[H]

The same reaction in each source database:
- Rhea 13045: ent-kaur-16-ene + reduced [NADPH--hemoprotein reductase] + O2 = ent-kaur-16-en-19-ol + oxidized [NADPH--hemoprotein reductase] + H2O + H(+)
